# Alkane <=> Secondary alcohol
KEGG reaction R09467

[Equation]
Alkane <=> Secondary alcohol

[Compounds]
- Alkane (C01371, HR)
- Secondary alcohol (C01612, CH2OR2)

[Pathways]
- Cutin, suberine and wax biosynthesis (map00073)
- Biosynthesis of secondary metabolites (map01110)

[Orthologs]
- midchain alkane hydroxylase (MAH1, CYP96A15, K15405): Arabidopsis CYP96A15
